Biotin metabolism

ModelSEED model template for Gram-negative bacteria, version 7. Each reaction is followed by the functional roles that bring it into a model.

ATP + BIOT => PPi + Biotinyl-5-AMP (rxn00792; conditional)
  requires: Biotin-protein ligase (EC 6.3.4.15) OR Biotin--protein ligase (EC 6.3.4.9, EC 6.3.4.10, EC 6.3.4.11, EC 6.3.4.15)
H2O + Biocytin <=> L-Lysine + BIOT (rxn00795; conditional)
ATP + CoA + Pimelate => PPi + AMP + H+ + Pimeloyl-CoA (rxn02296; conditional)
  requires: Pimeloyl-CoA synthase (EC 6.2.1.14)
L-Alanine + H+ + Pimeloyl-CoA => CoA + CO2 + 8-Amino-7-oxononanoate (rxn02297; conditional)
  requires: 8-amino-7-oxononanoate synthase (EC 2.3.1.47)
S-Adenosyl-L-methionine + 8-Amino-7-oxononanoate <=> 7-8-Diaminononanoate + S-Adenosyl-4-methylthio-2-oxobutanoate (rxn02312; conditional)
  requires: Adenosylmethionine-8-amino-7-oxononanoate aminotransferase (EC 2.6.1.62)
ATP + CO2 + 7-8-Diaminononanoate => ADP + Phosphate + 3 H+ + Dethiobiotin (rxn02277; conditional)
  requires: Dethiobiotin synthetase (EC 6.3.3.3) OR Dethiobiotin synthase BioD (EC 6.3.3.3)
CoA + Biotinyl-5-AMP <=> AMP + Biotinyl-CoA (rxn02669; conditional)
Biotinyl-5-AMP + Apo-[carboxylase] <=> AMP + H+ + Holo-[carboxylase] (rxn06864; conditional)
  requires: Biotin--protein ligase (EC 6.3.4.9, EC 6.3.4.10, EC 6.3.4.11, EC 6.3.4.15)
NADPH + H+ + d-biotin d-sulfoxide => H2O + NADP + BIOT (rxn08179; conditional)
  requires: Biotin sulfoxide reductase (EC 1.-.-.-) OR Biotin sulfoxide reductase OR Free methionine-(S)-sulfoxide reductase
H2O + Pimelyl-[acyl-carrier protein] methyl ester <=> Methanol + Pimelyl-[acyl-carrier protein] (rxn16573; conditional)
  requires: Pimeloyl-[acyl-carrier protein] methyl ester esterase BioG (EC 3.1.1.85) OR Pimeloyl-[acyl-carrier protein] methyl ester esterase BioH (EC 3.1.1.85) OR Pimeloyl-[acyl-carrier protein] methyl ester esterase BioJ (EC 3.1.1.85)
L-Alanine + H+ + Pimelyl-[acyl-carrier protein] => CO2 + 8-Amino-7-oxononanoate + ACP (rxn21864; conditional)
  requires: 8-amino-7-oxononanoate synthase (EC 2.3.1.47)